Organisms with evidence: Arabidopsis thaliana, Escherichia coli str. K-12 substr. MG1655, Homo sapiens, Synechocystis sp. PCC 6803, Glycine max, Clostridium beijerinckii, Lactococcus lactis subsp. lactis, Limosilactobacillus fermentum, Klebsiella pneumoniae, Nicotiana tabacum, Bifidobacterium longum, Escherichia coli O157:H7, Thermotoga maritima, Mycoplasmoides pneumoniae M129, Saccharomyces cerevisiae, Lactococcus lactis, Methanocaldococcus jannaschii, Spinacia oleracea, Pyrococcus furiosus, Enterococcus faecalis, Lactobacillus delbrueckii subsp. bulgaricus, Methanothermobacter thermautotrophicus str. Delta H, Pyrococcus woesei, Pinus sylvestris, Streptococcus mutans, Solanum tuberosum, Ogataea angusta, Heyndrickxia coagulans, [Candida] boidinii, Zea mays, Synechococcus elongatus PCC 7942 = FACHB-805, Hevea brasiliensis, Lactiplantibacillus plantarum, Methylorubrum extorquens AM1, Thermoproteus tenax, Streptococcus sanguinis, Lathyrus oleraceus, Zymomonas mobilis, Chlamydomonas reinhardtii, Clostridium acetobutylicum ATCC 824, Corynebacterium glutamicum ATCC 13032, Cupriavidus pinatubonensis JMP134, Salmonella enterica subsp. enterica serovar Typhimurium str. LT2, Rattus norvegicus, Lacticaseibacillus casei, Bifidobacterium bifidum, Sulfurisphaera tokodaii, Giardia duodenalis, Mycobacterium tuberculosis H37Rv, Mus musculus, Bacillus subtilis subsp. subtilis str. 168, Staphylococcus aureus, Leishmania major, Haloferax volcanii, Cucumis melo, Bacillus subtilis, Pseudomonas aeruginosa, Yersinia enterocolitica (type O:8)
Source: MetaCyc
The source copy stores no step order; order and directions below are inferred from shared metabolites.

Steps (part 1 of 2):
1. β-D-fructose 1,6-bisphosphate + H2O => β-D-fructofuranose 6-phosphate + phosphate (EC 3.1.3.11)
   enzyme: fructose-1,6-bisphosphatase [Arabidopsis thaliana], encoded by FINS1 (At1g43670); located in cytoplasm, nucleus
   enzyme: fructose-1,6-bisphosphatase [Escherichia coli], encoded by fbp (b4232); cofactors: Mg2+; activated by sulfate, citrate, phosphoenolpyruvate; inhibited by β-D-glucose 6-phosphate, β-D-fructose 2,6-bisphosphate (competitive), phosphoenolpyruvate, AMP (noncompetitive); located in cytosol
   enzyme: fructose-1,6-bisphosphatase [Homo sapiens], encoded by FBP1 (P09467), FBP2 (O00757)
   enzyme: fructose 1,6-bisphosphatase [Synechocystis sp. PCC 6803], encoded by slr2094; inhibited by AMP
   enzyme: fructose-1,6-bisphosphatase [Escherichia coli], encoded by glpX (b3925); cofactors: Mn2+; activated by phosphoenolpyruvate; inhibited by phosphate (competitive), ADP, Li+; located in cytosol
   enzyme: fructose 1,6-bisphosphatase [Arabidopsis thaliana], encoded by HCEF1 (At3g54050); located in chloroplast stroma, chloroplast
   enzyme: fructose-1,6-biphosphate phosphatase [Escherichia coli], encoded by phoA (b0383); located in periplasm (sensu Gram-negative Bacteria)
   enzyme: fructose 1,6-bisphosphatase [Escherichia coli], encoded by ybhA (b0766); cofactors: Mg2+; located in cytosol
   enzyme: fructose-1,6-bisphosphatase [Escherichia coli], encoded by yggF (b2930); cofactors: Mn2+; activated by L-dithiothreitol; inhibited by phosphate, Li+, potassium chloride, ATP; located in cytosol
   enzyme: fructose 1,6-bisphosphatase [Synechocystis sp. PCC 6803], encoded by fbp (slr0952)
   follows step 4
2. sucrose + UDP + H+ <=> UDP-α-D-glucose + β-D-fructofuranose (EC 2.4.1.13)
   enzyme: sucrose synthase, gene not recorded
   enzyme: sucrose synthase [Arabidopsis thaliana], encoded by SUS3 (At4g02280), SUS1 (At5g20830), SUS4 (At3g43190), SUS6 (At1g73370), SUS5 (At5g37180)
   enzyme: sucrose synthase [Glycine max], encoded by SS (P13708); inhibited by α-D-glucopyranose, UDP-α-D-glucose, D-fructose, UDP
   enzyme: sucrose synthase, gene not recorded; inhibited by Cu2+, Ni2+, Fe2+, diethylpyrocarbonate, Zn2+
   enzyme: sucrose synthase [Arabidopsis thaliana], encoded by SUS2; located in cytosol, plastid
3. β-D-fructofuranose + ATP => H+ + β-D-fructofuranose 6-phosphate + ADP (EC 2.7.1.4)
   enzyme: fructokinase [Clostridium beijerinckii], encoded by scrK (Q9ZHJ6)
   enzyme: fructokinase [Arabidopsis thaliana], encoded by HXK1 (At4g29130)
   enzyme: fructokinase [Escherichia coli], encoded by mak (b0394); cofactors: Mg2+; inhibited by D-mannosamine (competitive); located in cytosol
   enzyme: fructokinase, gene not recorded; inhibited by β-D-fructofuranose 6-phosphate (noncompetitive), D-fructose, ADP
   enzyme: fructokinase, gene not recorded (protein fructokinase-Ia); cofactors: K+; inhibited by D-fructose
   enzyme: fructokinase, gene not recorded
   enzyme: fructokinase [Lactococcus lactis], encoded by Q09124; cofactors: Mg2+
   enzyme: fructokinase, gene not recorded; inhibited by D-fructose, β-D-fructofuranose 6-phosphate (noncompetitive)
   enzyme: fructokinase [Lactobacillus fermentum], encoded by fruK (Q8KMQ5)
   enzyme: fructokinase, gene not recorded (protein fructose kinase); inhibited by β-D-fructofuranose 6-phosphate (noncompetitive), D-fructose
   enzyme: fructokinase [Klebsiella pneumoniae], encoded by scrK (P26420); located in cytosol
   enzyme: ATP:D-fructose 6-phosphotransferase [Nicotiana tabacum], encoded by Hxk2 (Q6Q8A5); located in chloroplast stroma
   enzyme: fructokinase [Bifidobacterium longum], encoded by frk
4. ATP + β-D-fructofuranose 6-phosphate => H+ + ADP + β-D-fructose 1,6-bisphosphate (EC 2.7.1.11)
   enzyme: 6-phosphofructose kinase [Escherichia coli], encoded by pfkA (Z5460)
   enzyme: 6-phosphofructokinase, gene not recorded (protein cytosolic 6-phosphofructokinase); inhibited by ATP
   enzyme: 6-phosphofructokinase [Homo sapiens], encoded by PFKP (Q01813), PFKM (P08237), PFKL (P17858); located in cytosol
   enzyme: 6-phosphofructokinase, gene not recorded (protein 6-phosphofructokinase subunit); activated by citrate (allosteric), β-D-fructofuranose 6-phosphate (allosteric); inhibited by 3-phospho-D-glycerate, phosphoenolpyruvate, 2-phospho-D-glycerate, ATP, ADP (competitive), sodium sulfate, ADP (uncompetitive)
   enzyme: phosphofructokinase [Thermotoga maritima], encoded by pfkA (TM_0209)
   enzyme: 6-phosphofructokinase, gene not recorded (protein plastidic 6-phosphofructokinase); activated by phosphate; inhibited by 2-phospho-D-glycerate, 2-phosphoglycolate, phosphoenolpyruvate, 3-phospho-D-glyceroyl phosphate, ADP
   enzyme: 6-phosphofructokinase [Mycoplasma pneumoniae], encoded by pfkA (MPN_302)
   enzyme: 6-phosphofructokinase [Escherichia coli], encoded by pfkA (b3916); cofactors: Mg2+; activated by GDP (allosteric), β-D-fructofuranose 6-phosphate, ADP (allosteric); inhibited by phosphoenolpyruvate (allosteric); located in cytosol
   enzyme: 6-phosphofructokinase, gene not recorded (protein cytosolic 6-phosphofructokinase); inhibited by 3-phospho-D-glyceroyl phosphate, 2-phosphoglycolate, ADP, phosphoenolpyruvate
   enzyme: phosphofructokinase [Saccharomyces cerevisiae], encoded by PFK1 (YGR240C) + PFK2 (YMR205C); located in cytosol, mitochondrial outer membrane, mitochondrion, cytoplasm
   enzyme: 6-phosphofructokinase [Escherichia coli], encoded by pfkB (b1723); cofactors: Mg2+; activated by PTSH-MONOMER (allosteric); inhibited by β-D-fructose 1,6-bisphosphate (competitive), phosphate, ATP (allosteric), K+; located in cytosol
   enzyme: 6-phosphofructokinase, gene not recorded (protein chloroplastic 6-phosphofructokinase); inhibited by ATP, 2-phosphoglycolate, 3-phospho-D-glycerate, 2-phospho-D-glycerate, phosphoenolpyruvate
   enzyme: 6-phosphofructokinase [Lactococcus lactis], encoded by pfkA (P0DOB6)
   follows step 1
5. β-D-fructose 1,6-bisphosphate <=> glycerone phosphate + D-glyceraldehyde 3-phosphate (EC 4.1.2.13)
   enzyme: fructose-1,6-bisphosphate aldolase, gene not recorded (protein cytosolic fructose-bisphosphate aldolase)
   enzyme: D-fructose-1,6-bisphosphate D-glyceraldehyde-3-phosphate-lyase (glycerone-phosphate-forming) [Methanocaldococcus jannaschii], encoded by MJ1585
   enzyme: fructose-1,6-bisphosphate aldolase, gene not recorded (protein fructose-1,6-bisphosphate aldolase subunit); inhibited by D-ribose 5-phosphate (competitive), AMP (competitive), ADP (competitive), ATP
   enzyme: fructose bisphosphate aldolase, gene not recorded (protein fructose bisphosphate aldolase subunit); inhibited by EDTA
   enzyme: fructose-bisphosphate aldolase [Homo sapiens], encoded by ALDOC (P09972), ALDOA (P04075)
   enzyme: fructose-1,6-bisphosphate aldolase [Spinacia oleracea], encoded by FBA2 (P16096); located in chloroplast
   enzyme: fructose-1,6-bisphosphate aldolase, gene not recorded; activated by D-ribose 5-phosphate; inhibited by L-dehydro-ascorbate, phosphoenolpyruvate, D-gluconate 6-phosphate
   enzyme: fructose-bisphosphate aldolase, gene not recorded
   enzyme: fructose bisphosphate aldolase [Escherichia coli], encoded by fbaA (b2925); cofactors: Zn2+; activated by ammonium, K+; inhibited by Ni2+, EDTA; located in cell wall (sensu Gram-negative Bacteria), inner membrane (sensu Gram-negative Bacteria), cytosol
   enzyme: fructose-1,6-bisphosphate aldolase [Methanocaldococcus jannaschii], encoded by aroA' (MJ0400)
   enzyme: fructose-bisphosphate aldolase, gene not recorded; cofactors: Zn2+
   enzyme: fructose-1,6-bisphosphate aldolase [Spinacia oleracea], encoded by FBA1 (P29356); located in cytosol
   enzyme: fructose-bisphosphate aldolase [Escherichia coli], encoded by fbaB (b2097); activated by citrate; inhibited by borohydride (irreversible); located in cytosol
   enzyme: fructose-1,6-bisphosphate aldolase [Pyrococcus furiosus], encoded by fba (PF1956); activated by citrate
   enzyme: D-fructose 1,6-bisphosphate aldolase, gene not recorded (protein fructose-1,6-biphosphate aldolase); inhibited by glycerone phosphate (competitive)
   enzyme: fructose-bisphosphate aldolase [Mycoplasma pneumoniae], encoded by fba (MPN_025)
   enzyme: fructose-bisphosphate aldolase [Homo sapiens], encoded by ALDOB (P05062); located in cytoplasm
   enzyme: fructose-bisphosphate aldolase [Enterococcus faecalis], encoded by fba
   enzyme: fructose-bisphosphate aldolase [Synechocystis sp. PCC 6803], encoded by fbaA (sll0018), fbaB (slr0943)
6. glycerone phosphate <=> D-glyceraldehyde 3-phosphate (EC 5.3.1.1)
   enzyme: triosephosphate isomerase [Lactococcus lactis], encoded by tpiA (LL1134)
   enzyme: D-glyceraldehyde-3-phosphate aldose-ketose-isomerase [Methanocaldococcus jannaschii], encoded by tpiA (MJ1528)
   enzyme: triosephosphate isomerase [Lactobacillus delbrueckii], encoded by tpiA (O32757)
   enzyme: triose phosphate isomerase, gene not recorded (protein cytosolic triose phosphate isomerase); inhibited by β-D-fructose 1,6-bisphosphate, 2-phosphoglycolate, succinate, ATP, citrate, 2-phospho-D-glycerate (competitive), 2,3-diphospho-D-glycerate (competitive), β-D-glucose 6-phosphate, β-D-fructofuranose 6-phosphate, 3-phospho-D-glycerate (competitive), α-D-glucopyranose 1-phosphate, phosphoenolpyruvate (competitive), chloroacetol-phosphate (irreversible)
   enzyme: triosephosphate isomerase [Methanothermobacter thermautotrophicus], encoded by tpiA (MTH_1041)
   enzyme: triosephosphate isomerase [Thermotoga maritima], encoded by pgk (TM_0689); located in cytosol
   enzyme: triosephosphate isomerase [Synechocystis sp. PCC 6803], encoded by tpiA (Q95554)
   enzyme: triosephosphate isomerase [Homo sapiens], encoded by TPI1 (P60174)
   enzyme: triose phosphate isomerase [Pyrococcus woesei], encoded by tpiA (P62003)
   enzyme: triosephosphate isomerase [Mycoplasma pneumoniae], encoded by tpiA (MPN_629)
   enzyme: triosephosphate isomerase, gene not recorded (protein cytosolic triosephosphate isomerase); inhibited by iodoacetate, arsenate (competitive), 2-phosphoglycolate (competitive), copper sulfate, p-hydroxymercuribenzoate
   enzyme: triose-phosphate isomerase [Arabidopsis thaliana], encoded by CTIMC (At3g55440); inhibited by glutathione disulfide
   enzyme: triosephosphate isomerase, gene not recorded (protein plastidic triosephosphate isomerase); inhibited by p-hydroxymercuribenzoate, copper sulfate, iodoacetate, arsenate (competitive), 2-phospho-D-glycerate (competitive)
   enzyme: triose-phosphate isomerase [Escherichia coli], encoded by tpiA (b3919); inhibited by 2-phosphoglycolate (competitive); located in cytosol
7. D-glyceraldehyde 3-phosphate + phosphate + NAD+ <=> H+ + 3-phospho-D-glyceroyl phosphate + NADH (EC 1.2.1.12)
   enzyme: glyceraldehyde-3-phosphate dehydrogenase [Thermotoga maritima], encoded by gap (TM_0688); inhibited by L-glyceraldehyde 3-phosphate (allosteric), arsenate (allosteric), D-glyceraldehyde 3-phosphate (allosteric); located in cytosol
   enzyme: NAD-dependent glyceraldehyde-3-phosphate dehydrogenase [Pinus sylvestris], encoded by GapCp1 (O65876); located in chloroplast
   enzyme: glyceraldehyde-3-phosphate dehydrogenase [Mycoplasma pneumoniae], encoded by gapA (MPN_430); located in cytosol
   enzyme: glyceraldehyde 3-phosphate dehydrogenase [Arabidopsis thaliana], encoded by GapA-1 (At3g26650)
   enzyme: NAD+-dependent glyceraldehyde-3-phosphate dehydrogenase [Streptococcus mutans], encoded by gapC (Q8DVV3); inhibited by NADH (competitive), β-D-fructose 1,6-bisphosphate (competitive), cyclic-AMP (competitive), AMP (competitive), ADP (competitive), ATP (competitive), phosphoenolpyruvate (noncompetitive)
   enzyme: glyceraldehyde 3-phosphate dehydrogenase [Solanum tuberosum], encoded by GAPC (Q8LK04)
   enzyme: glyceraldehyde-3-phosphate dehydrogenase, gene not recorded (protein GAP)
   enzyme: glyceraldehyde-3-phosphate dehydrogenase [Lactobacillus delbrueckii], encoded by gap (O32755)
   enzyme: glyceraldehyde-3-phosphate dehydrogenase [Escherichia coli], encoded by gapA (b1779); activated by arsenate; inhibited by iodoacetate; located in cytosol
   enzyme: glyceraldehyde 3-phosphate dehydrogenase, gene not recorded (protein glyceraldehyde 3-phosphate dehydrogenase subunit); inhibited by Cu2+, Hg2+, p-chloromercuribenzoate, iodoacetamide
   enzyme: glyceraldehyde-3-phosphate dehydrogenase [Ogataea angusta], encoded by GPD (HPODL_04957)
   enzyme: glyceraldehyde-3-phosphate dehydrogenase [Homo sapiens], encoded by GAPDHS (HSD-35)
   enzyme: NAD-dependent glyceraldehyde-3-phosphate dehydrogenase, gene not recorded; inhibited by NADH (competitive), 2,3-diphospho-D-glycerate (competitive)
   enzyme: glyceraldehyde-3-phosphate dehydrogenase [Homo sapiens], encoded by GAPDH (CDABP0047); located in cytoplasm
   enzyme: glyceraldehyde-3-phosphate dehydrogenase [Bacillus coagulans], encoded by gap
   follows step 5
8. 3-phospho-D-glyceroyl phosphate + ADP <=> 3-phospho-D-glycerate + ATP (EC 2.7.2.3)
   enzyme: phosphoglycerate kinase [Homo sapiens], encoded by PGK2 (P07205); located in cytosol
   enzyme: phosphoglycerate kinase [Escherichia coli], encoded by pgk (b2926); cofactors: Mg2+; located in cytosol
   enzyme: phosphoglycerate kinase [Candida boidinii], encoded by PGK (Q5KTR2)
   enzyme: phosphoglycerate kinase [Thermotoga maritima], encoded by pgk (TM_0689); located in cytosol
   enzyme: 3-phosphoglycerate kinase, gene not recorded (protein cytosolic 3-phosphoglycerate kinase); inhibited by ATP
   enzyme: phosphoglycerate kinase [Mycoplasma pneumoniae], encoded by pgk (MPN_429); located in cytosol
   enzyme: phosphoglycerate kinase [Homo sapiens], encoded by PGK1 (MIG10)
   enzyme: 3-phosphoglycerate kinase [Spinacia oleracea], encoded by PGK1 (P29409); inhibited by ATP; located in chloroplast
   enzyme: phosphoglycerate kinase [Lactobacillus delbrueckii], encoded by pgk (O32756)
   enzyme: phosphoglycerate kinase [Synechocystis sp. PCC 6803], encoded by pgk; located in cytosol
9. 3-phospho-D-glycerate <=> 2-phospho-D-glycerate (EC 5.4.2.12)
   enzyme: 2,3-bisphosphoglycerate-independent phosphoglycerate mutase [Escherichia coli], encoded by gpmM (b3612); cofactors: Mn2+; located in cytosol
   enzyme: 2,3-bisphosphoglycerate-independent phosphoglycerate mutase [Mycoplasma pneumoniae], encoded by pgmI (MPN_628)
   enzyme: phosphoglycerate mutase [Methanothermobacter thermautotrophicus], encoded by apgM1 (MTH_1591), apgM2 (MTH_418)
   enzyme: 2,3-bisphosphoglycerate-independent phosphoglycerate mutase [Methanocaldococcus jannaschii], encoded by apgM1 (MJ1612); activated by Mg2+ (allosteric)
   enzyme: 2,3-bisphosphoglycerate-dependent phosphoglycerate mutase [Zea mays], encoded by PGAM-i (P30792); located in cytosol
   enzyme: phosphoglycerate mutase [Synechococcus elongatus], encoded by pgam1 (Q31R02)
   enzyme: 2,3-bisphosphoglycerate-independent phosphoglycerate mutase [Pyrococcus furiosus], encoded by pgm
10. 3-phospho-D-glycerate <=> 2-phospho-D-glycerate (EC 5.4.2.11)
   enzyme: 2,3-bisphosphoglycerate-dependent phosphoglycerate mutase [Saccharomyces cerevisiae], encoded by GPM1 (YKL152C); cofactors: 2,3-diphospho-D-glycerate
   enzyme: 2,3-bisphosphoglycerate-dependent phosphoglycerate mutase [Homo sapiens], encoded by BPGM (P07738), PGAM2 (P15259); cofactors: 2,3-diphospho-D-glycerate
   enzyme: 2,3-bisphosphoglycerate-dependent phosphoglycerate mutase [Homo sapiens], encoded by PGAM1 (CDABP0006); cofactors: 2,3-diphospho-D-glycerate; located in cytosol
   enzyme: phosphoglycerate mutase [Escherichia coli], encoded by gpmA (b0755); cofactors: 2,3-diphospho-D-glycerate; inhibited by vanadate, phosphate, K+; located in cytosol
   enzyme: 2,3-bisphosphoglycerate-dependent phosphoglycerate mutase [Thermotoga maritima], encoded by apgM (TM_1774); cofactors: 2,3-diphospho-D-glycerate
   follows step 8

The pathway described above is: superpathway of anaerobic sucrose degradation (part 1 of 2)

Identifier: PWY-7345
Synonyms: sucrose degradation to ethanol and lactate (anaerobic)
Pathway class: Sucrose Degradation
Sub-pathways: sucrose degradation II (sucrose synthase); glycolysis II (from fructose 6-phosphate); pyruvate fermentation to ethanol II; pyruvate fermentation to (S)-lactate
Expected taxonomic range: Viridiplantae
Key reactions: sucrose synthase; pyruvate decarboxylase; sucrose synthase
